Dieckmann product (cpd46949) in ModelSEED biochemistry

formula C21H28NO4, charge -1, mass 359.464; SMILES C/C=C/C=C/C=C/C[C@H](C)CC/C=C(\C)C(=O)C1=C([O-])[C@H](CO)NC1=O; InChIKey ZNIINXOTVHCLHK-BIVXZIHOSA-M

Synonyms: (5S)-3-[(2E,6R,8E,10E,12E)-2,6-dimethyltetradeca-2,8,10,12-tetraenoyl]-5-(hydroxymethyl)-2,4-dioxopyrrolidin-3-ide

MetaCyc CPD-24550

Formed in:
- ATP + 8 NADPH + 2 S-Adenosyl-L-methionine + L-Serine + 12 H+ + 8 Malonyl-CoA => 6 H2O + 8 NADP + 8 CoA + 8 CO2 + PPi + AMP + 2 S-Adenosyl-homocysteine + Dieckmann product (rxn58228)
Consumed in:
- Dieckmann product <=> N-desmethylequisetin (rxn57606)